sintGEM: Phagosome
Organism: Sungouiella intermedia
18 reactions and 16 genes.

1. phosphatidylinositol 3-kinase (1-16:0, 2-16:1), vacuolar membrane (r_2852), EC 2.7.1.137, 2.7.11.1
   1-phosphatidyl-1D-myo-inositol (1-16:0, 2-16:1) + ATP -> H+ + ADP + 1-phosphatidyl-1D-myo-inositol 3-phosphate (1-16:0, 2-16:1)  (vacuolar membrane)
   Genes: YBR097W [Seq_3305] and YLR240W [Seq_48]
   Evidence: PMID 22345606

2. PI 3-P 5-kinase (1-16:0, 2-16:1), vacuolar membrane (r_2876), EC 2.7.1.150
   ATP + 1-phosphatidyl-1D-myo-inositol 3-phosphate (1-16:0, 2-16:1) -> H+ + ADP + 1-phosphatidyl-1D-myo-inositol 3,5-bisphosphate (1-16:0, 2-16:1)  (vacuolar membrane)
   Genes: YFR019W [Seq_1017]
   Evidence: PMID 22345606

3. phosphatidylinositol 3-kinase (1-16:1, 2-16:1), vacuolar membrane (r_2853), EC 2.7.1.137, 2.7.11.1
   ATP + 1-phosphatidyl-1D-myo-inositol (1-16:1, 2-16:1) -> H+ + ADP + 1-phosphatidyl-1D-myo-inositol 3-phosphate (1-16:1, 2-16:1)  (vacuolar membrane)
   Genes: YBR097W [Seq_3305] and YLR240W [Seq_48]
   Evidence: PMID 22345606

4. PI 3-P 5-kinase (1-16:1, 2-16:1), vacuolar membrane (r_2877), EC 2.7.1.150
   ATP + 1-phosphatidyl-1D-myo-inositol 3-phosphate (1-16:1, 2-16:1) -> H+ + ADP + 1-phosphatidyl-1D-myo-inositol 3,5-bisphosphate (1-16:1, 2-16:1)  (vacuolar membrane)
   Genes: YFR019W [Seq_1017]
   Evidence: PMID 22345606

5. phosphatidylinositol 3-kinase (1-18:0, 2-16:1), vacuolar membrane (r_2854), EC 2.7.1.137, 2.7.11.1
   ATP + 1-phosphatidyl-1D-myo-inositol (1-18:0, 2-16:1) -> H+ + ADP + 1-phosphatidyl-1D-myo-inositol 3-phosphate (1-18:0, 2-16:1)  (vacuolar membrane)
   Genes: YBR097W [Seq_3305] and YLR240W [Seq_48]
   Evidence: PMID 22345606

6. PI 3-P 5-kinase (1-18:0, 2-16:1), vacuolar membrane (r_2878), EC 2.7.1.150
   ATP + 1-phosphatidyl-1D-myo-inositol 3-phosphate (1-18:0, 2-16:1) -> H+ + ADP + 1-phosphatidyl-1D-myo-inositol 3,5-bisphosphate (1-18:0, 2-16:1)  (vacuolar membrane)
   Genes: YFR019W [Seq_1017]
   Evidence: PMID 22345606

7. phosphatidylinositol 3-kinase (1-18:1, 2-16:1), vacuolar membrane (r_2855), EC 2.7.1.137, 2.7.11.1
   ATP + 1-phosphatidyl-1D-myo-inositol (1-18:1, 2-16:1) -> H+ + ADP + 1-phosphatidyl-1D-myo-inositol 3-phosphate (1-18:1, 2-16:1)  (vacuolar membrane)
   Genes: YBR097W [Seq_3305] and YLR240W [Seq_48]
   Evidence: PMID 22345606

8. PI 3-P 5-kinase (1-18:1, 2-16:1), vacuolar membrane (r_2879), EC 2.7.1.150
   ATP + 1-phosphatidyl-1D-myo-inositol 3-phosphate (1-18:1, 2-16:1) -> H+ + ADP + 1-phosphatidyl-1D-myo-inositol 3,5-bisphosphate (1-18:1, 2-16:1)  (vacuolar membrane)
   Genes: YFR019W [Seq_1017]
   Evidence: PMID 22345606

9. phosphatidylinositol 3-kinase (1-16:0, 2-18:1), vacuolar membrane (r_2856), EC 2.7.1.137, 2.7.11.1
   ATP + 1-phosphatidyl-1D-myo-inositol (1-16:0, 2-18:1) -> H+ + ADP + 1-phosphatidyl-1D-myo-inositol 3-phosphate (1-16:0, 2-18:1)  (vacuolar membrane)
   Genes: YBR097W [Seq_3305] and YLR240W [Seq_48]
   Evidence: PMID 22345606

10. PI 3-P 5-kinase (1-16:0, 2-18:1), vacuolar membrane (r_2880), EC 2.7.1.150
   ATP + 1-phosphatidyl-1D-myo-inositol 3-phosphate (1-16:0, 2-18:1) -> H+ + ADP + 1-phosphatidyl-1D-myo-inositol 3,5-bisphosphate (1-16:0, 2-18:1)  (vacuolar membrane)
   Genes: YFR019W [Seq_1017]
   Evidence: PMID 22345606

11. phosphatidylinositol 3-kinase (1-16:1, 2-18:1), vacuolar membrane (r_2857), EC 2.7.1.137, 2.7.11.1
   ATP + 1-phosphatidyl-1D-myo-inositol (1-16:1, 2-18:1) -> H+ + ADP + 1-phosphatidyl-1D-myo-inositol 3-phosphate (1-16:1, 2-18:1)  (vacuolar membrane)
   Genes: YBR097W [Seq_3305] and YLR240W [Seq_48]
   Evidence: PMID 22345606

12. PI 3-P 5-kinase (1-16:1, 2-18:1), vacuolar membrane (r_2881), EC 2.7.1.150
   ATP + 1-phosphatidyl-1D-myo-inositol 3-phosphate (1-16:1, 2-18:1) -> H+ + ADP + 1-phosphatidyl-1D-myo-inositol 3,5-bisphosphate (1-16:1, 2-18:1)  (vacuolar membrane)
   Genes: YFR019W [Seq_1017]
   Evidence: PMID 22345606

13. phosphatidylinositol 3-kinase (1-18:0, 2-18:1), vacuolar membrane (r_2858), EC 2.7.1.137, 2.7.11.1
   ATP + 1-phosphatidyl-1D-myo-inositol (1-18:0, 2-18:1) -> H+ + ADP + 1-phosphatidyl-1D-myo-inositol 3-phosphate (1-18:0, 2-18:1)  (vacuolar membrane)
   Genes: YBR097W [Seq_3305] and YLR240W [Seq_48]
   Evidence: PMID 22345606

14. PI 3-P 5-kinase (1-18:0, 2-18:1), vacuolar membrane (r_2882), EC 2.7.1.150
   ATP + 1-phosphatidyl-1D-myo-inositol 3-phosphate (1-18:0, 2-18:1) -> H+ + ADP + 1-phosphatidyl-1D-myo-inositol 3,5-bisphosphate (1-18:0, 2-18:1)  (vacuolar membrane)
   Genes: YFR019W [Seq_1017]
   Evidence: PMID 22345606

15. phosphatidylinositol 3-kinase (1-18:1, 2-18:1), vacuolar membrane (r_2859), EC 2.7.1.137, 2.7.11.1
   ATP + 1-phosphatidyl-1D-myo-inositol (1-18:1, 2-18:1) -> H+ + ADP + 1-phosphatidyl-1D-myo-inositol 3-phosphate (1-18:1, 2-18:1)  (vacuolar membrane)
   Genes: YBR097W [Seq_3305] and YLR240W [Seq_48]
   Evidence: PMID 22345606

16. PI 3-P 5-kinase (1-18:1, 2-18:1), vacuolar membrane (r_2883), EC 2.7.1.150
   ATP + 1-phosphatidyl-1D-myo-inositol 3-phosphate (1-18:1, 2-18:1) -> H+ + ADP + 1-phosphatidyl-1D-myo-inositol 3,5-bisphosphate (1-18:1, 2-18:1)  (vacuolar membrane)
   Genes: YFR019W [Seq_1017]
   Evidence: PMID 22345606

17. V-ATPase, Golgi (r_1085), EC 3.1.-.-, 3.6.3.14
   ATP [cytoplasm] + H+ [cytoplasm] + H2O [cytoplasm] -> ADP [cytoplasm] + 2 H+ [Golgi] + phosphate [cytoplasm]
   Genes: (YBR127C [Seq_692] and YDL185W [Seq_296] and YEL027W [Seq_2011] and YEL051W [Seq_3751] and YGR020C [Seq_3242] and YHR026W [Seq_4241] and YHR039C-A [Seq_3757] and YKL080W [Seq_2917] and YLR447C [Seq_1285] and YMR054W [Seq_135] and YOR332W [Seq_767] and YPL234C [Seq_3186] and YPR036W [Seq_2093]) or (YBR127C [Seq_692] and YDL185W [Seq_296] and YEL027W [Seq_2011] and YEL051W [Seq_3751] and YGR020C [Seq_3242] and YHR026W [Seq_4241] and YHR039C-A [Seq_3757] and YKL080W [Seq_2917] and YLR447C [Seq_1285] and YMR054W [Seq_5307] and YOR332W [Seq_767] and YPL234C [Seq_3186] and YPR036W [Seq_2093])
   Evidence: PMID 11278748, 11836511
   MetaNetX MNXR96133

18. V-ATPase, vacuole (r_1086), EC 3.1.-.-, 3.6.3.14
   ATP [cytoplasm] + H+ [cytoplasm] + H2O [cytoplasm] -> ADP [cytoplasm] + 2 H+ [vacuole] + phosphate [cytoplasm]
   Genes: (YBR127C [Seq_692] and YDL185W [Seq_296] and YEL027W [Seq_2011] and YEL051W [Seq_3751] and YGR020C [Seq_3242] and YHR026W [Seq_4241] and YHR039C-A [Seq_3757] and YKL080W [Seq_2917] and YLR447C [Seq_1285] and YMR054W [Seq_135] and YOR332W [Seq_767] and YPL234C [Seq_3186] and YPR036W [Seq_2093]) or (YBR127C [Seq_692] and YDL185W [Seq_296] and YEL027W [Seq_2011] and YEL051W [Seq_3751] and YGR020C [Seq_3242] and YHR026W [Seq_4241] and YHR039C-A [Seq_3757] and YKL080W [Seq_2917] and YLR447C [Seq_1285] and YMR054W [Seq_5307] and YOR332W [Seq_767] and YPL234C [Seq_3186] and YPR036W [Seq_2093])
   Evidence: PMID 11278748, 11836511
   MetaNetX MNXR96133